Glechomanolide
KEGG compound C09466

[Properties]
  Formula: C15H20O2
  Exact mass: 232.1463
  Mol weight: 232.32

[Classification]
  Phytochemical compounds > Terpenoids > Sesquiterpenoids (C15) > Germacrenes

[Cross-references]
  CAS: 38146-68-8
  PubChem: 11657
  KNApSAcK: C00003292
  NIKKAJI: J17.593E
